Ferrichrome (cpd03724) in ModelSEED biochemistry

formula C27H42FeN9O12, charge 0, mass 743.0; SMILES CC(=O)N1CCC[C@@H]2NC(=O)CNC(=O)CNC(=O)CNC(=O)[C@@H]3CCCN(C(C)=O)[O][Fe]([O]1)[O]N(C(C)=O)CCC[C@H](NC2=O)C(=O)N3; InChIKey CHDKAVQXEFXPSL-OCIDDWSYSA-N

KEGG C06228; MetaCyc CPD0-2241; BiGG fecrm

Formed in:
- H2O [inside] + ATP [inside] + Ferrichrome [outside] => ADP [inside] + Phosphate [inside] + H+ [inside] + Ferrichrome [inside] (rxn05188)
- Fe+3 + Ferrichrome minus Fe(III) <=> 3 H+ + Ferrichrome (rxn08494)
- H+ [outside] + Ferrichrome [third compartment] <=> H+ [inside] + Ferrichrome [outside] (rxn08498)
- Ferrichrome [outside] <=> Ferrichrome [inside] (rxn28599)
- 3 ATP + 3 Glycine + Fe+3 + 3 N5-acetyl-N5-hydroxy-L-ornithine <=> 3 H2O + 3 PPi + 3 AMP + 6 H+ + Ferrichrome (rxn41243)
- H+ [outside] + Ferrichrome [outside] <=> H+ [inside] + Ferrichrome [outside] (rxn60745)
Consumed in:
- 4 H+ + FADH2 + 2 Ferrichrome => FAD + 2 Fe+2 + 2 Ferrichrome minus Fe(III) (rxn08495)
- 4 H+ + FMNH2 + 2 Ferrichrome => FMN + 2 Fe+2 + 2 Ferrichrome minus Fe(III) (rxn08496)
- 4 H+ + Reduced riboflavin + 2 Ferrichrome <=> Riboflavin + 2 Fe+2 + 2 Ferrichrome minus Fe(III) (rxn08497)